Protein: NCOR2 (nuclear receptor corepressor 2)
Species: Homo sapiens
Database: PhosphoSitePlus regulatory sites
Protein type: Nuclear receptor co-regulator; Transcription, coactivator/corepressor
UniProt: Q9Y618

Modified sites with a known effect (4):
- T1383 phosphorylation: KLLKREGtPPPPPPS | function: intracellular localization | process: signaling pathway regulation | note: inhibits Wnt/beta-catenin signaling in HCC | PMID 26778753
- S2407 phosphorylation: AKVSGRPsSRKAKSP | function: protein degradation; intracellular localization | process: transcription, induced | PMID 15494311
- S2426 phosphorylation: ASGDRPPsVSSVHSE | function: protein degradation; ubiquitination; intracellular localization | process: transcription, induced; signaling pathway regulation | note: activates Notch1 signaling in intact cells | PMID 22888005
- S2511 phosphorylation: CSQYETLsDSE____ | function: molecular association, regulation | protein binding: TR-alpha (induced) | note: phosphorylation stabilizes SMRT interaction with TR-alpha in vitro | PMID 11451368
